pyruvate fermentation to acetate VII

Organisms with evidence: Chlamydomonas reinhardtii
Source: PlantCyc 17.0

Steps:
1. pyruvate + coenzyme A + 2 oxidized ferredoxin [iron-sulfur] cluster <=> acetyl-CoA + CO2 + 2 reduced ferredoxin [iron-sulfur] cluster + H+ (EC 1.2.7.1; PYRUFLAVREDUCT-RXN)
   enzyme: pyruvate:ferredoxin oxidoreductase [Chlamydomonas reinhardtii], encoded by PFR1 (Cre11.g473950.t1.1). Note: Pyruvate:ferredoxin oxidoreductase (PFR / PFO) activity is typically associated with bacteria, however, sequence similarity analysis as well as a number of studies that focus on changes in transcript and metabolite levels suggest that the photosynthetic eukaryotic alga Chlamydomonas reinhardtii has a functional PFR [PMID 18245276, 22353371]. Nevertheless, no enzymatic activity has been experimentally demonstrated for the protein sequence associated with this record to date.
[acetate and ATP formation from acetyl-CoA I]
2. phosphate + acetyl-CoA <=> acetyl phosphate + coenzyme A (EC 2.3.1.8; PHOSACETYLTRANS-RXN)
   enzyme: phosphate acetyltransferase [Chlamydomonas reinhardtii], encoded by PAT2 (Cre09.g396650.t1.1); located in chloroplast. Note: Although phosphate acetyltransferase (PAT) activity is typically associated with bacteria, there is definite evidence for phosphate acetyltransferase activity in Chlamydomonas reinhardtii. In addition, sequence similarity analysis as well as a number of studies that focus on changes in transcript and metabolite levels suggest that PAT2 is a chloroplast-localized phosphate acetlytransferase in the eukaryotic alga Chlamydomonas reinhardtii [PMID 16452484, 22353371, 20190198]. Nevertheless, no enzymatic activity has been experimentally demonstrated for the protein sequence associated with this record to date.
3. ADP + acetyl phosphate <=> ATP + acetate (EC 2.7.2.15, 2.7.2.1; ACETATEKIN-RXN)
   enzyme: acetate kinase [Chlamydomonas reinhardtii], encoded by ACK1 (Cre09.g396700.t1.1); located in chloroplast; evidence: PMID 16452484, 17932292, 20190198. Note: ACK1 is assumed to act as an acetate kinase [PMID 16452484, 22353371]. There is definite evidence for acetate kinase activity in Chlamydomonas reinhardtii, but, to date, no explicit evidence links this protein sequence to the experimentally observed activity. ACK1 has a potential N-terminalal organelle targeting sequence which would be consistent with its observed chloroplast localization.

Genes (3): PFR1, PAT2, ACK1

Identifier: PWY-5600
Pathway class: Pyruvate Fermentation to Acetate
Part of: superpathway of fermentation (Chlamydomonas reinhardtii)
Sub-pathways: acetate and ATP formation from acetyl-CoA I
Linked pathways: pyruvate -> glycolysis I (from glucose 6-phosphate)
References: PMID 10343, 6293462, 3924032

Summary:
The rumen holotrich protozoon Dasytricha ruminantium produces acetate, butanoate, lactate, CO2and H2 by the fermentation of various soluble sugars [PMID 10343]. Like some other anaerobic protozoal species, Dasytricha ruminantium lacks mitochondria, and instead possesses a unique organelle called the hydrogenosome [PMID 6803778]. Like mitochondria, the hydrogenosomes are surrounded by double membranes, but unlike mitochondria they contain no DNA. As in other anaerobic eukaryotes that contain hydrogenosomes, such as Trichomonas vaginalis, the key step of pyruvate oxidative decarboxylation, along with formation of acetyl-CoA, is catalyzed in Dasytricha ruminantium by the hydrogenosomal protein pyruvate synthase (also known as pyruvate:ferredoxin oxidoreductase) and not by the ubiquitous pyruvate dehydrogenase multienzyme complex. However, the following step of the pathway, in which acetyl-CoA is converted into acetate, is catalyzed in a route that is very unusual among eukaryotes, and involves the intermediate acetyl phosphate [PMID 6293462]. These two reactions are catalyzed by phosphate acetyltransferase and acetate kinase. Dasytricha ruminantium also produces butyrate from acetyl-CoA [PMID 3924032]. The corresponding enzymes have been detected: acetyl-CoA:acetyl-CoA acetyltransferase, 3-hydroxybutyryl-CoA dehydrogenase, hydroxyacyl-CoA hydrolyase, 3-hydroxyacyl-CoA reductase, phosphate butyryltransferase, and butyrate kinase, which catalyzes the energy conserving step. Butyrate production happens in the cytosol. since Acetyl-CoA is produced in the hydrogenosome, it is probably exported into the cytosol.
